Reaction: 4 a reduced ferredoxin [iron-sulfur] cluster + 6 H(+) + biliverdin IXalpha = 4 an oxidized ferredoxin [iron-sulfur] cluster + (3Z)-Phycocyanobilin
Mass and charge balanced.
Compounds:
- a reduced ferredoxin [iron-sulfur] cluster (MNXM169; metacycM:Reduced-ferredoxins), Fe2S2*8, charge 1, SMILES [*][*][Fe+2]1([*][*])[S-2][Fe+3]([*][*])([*][*])[S-2]1
- H(+) (MNXM1; mnx:PROTON), H, charge 1, SMILES [H+]
- biliverdin IXalpha (MNXM416; chebi:57991), C33H32N4O6, charge -2, SMILES C=CC1=C(C)/C(=C/C2=N/C(=C\C3=C(CCC(=O)[O-])C(C)=C(/C=C4\NC(=O)C(C)=C4C=C)N3)C(CCC(=O)[O-])=C2C)NC1=O
- an oxidized ferredoxin [iron-sulfur] cluster (MNXM178; metacycM:Oxidized-ferredoxins), Fe2S2*8, charge 2, SMILES [*][*][Fe+3]1([*][*])[S-2][Fe+3]([*][*])([*][*])[S-2]1
- (3Z)-Phycocyanobilin (MNXM733826; keggC:C05786), C33H38N4O6, charge 0, SMILES C/C=C1C(=C\C2=C(C)C(CCC(=O)O)=C(/C=C3\N=C(/C=C4\NC(=O)C(CC)=C4C)C(C)=C3CCC(=O)O)N2)\NC(=O)[C@@H]\1C

The same reaction in each source database:
- KEGG: Biliverdin + 4 Reduced ferredoxin <=> (3Z)-Phycocyanobilin + 4 Oxidized ferredoxin
- MetaCyc: (2R,3Z)-phycocyanobilin + 4 an oxidized ferredoxin [iron-sulfur] cluster <= (Z,Z)-biliverdin-IX alpha + 4 a reduced ferredoxin [iron-sulfur] cluster + 4 H+

Names: (3Z)-phycocyanobilin:ferredoxin oxidoreductase; phycocyanobilin:ferredoxin oxidoreductase
EC numbers: 1.3.7.5 (phycocyanobilin:ferredoxin oxidoreductase)
Source identifiers: KEGG R05817, MetaCyc 1.3.7.5-RXN
MetaNetX MNXR109855
